Pathway figure: Phytochemical modulation of oxidative stress, neuroinflammation, and apoptosis in neurodegeneration
Paper: Unveiling the multifaceted potential of Artemisia: Cutting-edge insights into nutritional benefits and emerging therapeutic applications. Samy Selim, et al. J Pharm Anal. 2026 May;16(5). PMC13199817, F8
Possible Homo sapiens genes, matched automatically to the figure's text: TRADD, TRAF2, FADD

Caption: Phytochemical modulation of oxidative stress, neuroinflammation, and apoptosis in neurodegeneration. This figure illustrates the molecular pathways activated under oxidative stress and how they contribute to inflammation, mitochondrial dysfunction, and programmed neuronal cell death. Elevated levels of reactive oxygen species (ROS) and pro-inflammatory cytokines—such as tumor necrosis factor-alpha (TNF-α), interleukin-1 beta (IL-1β), and interleukin-6 (IL-6)—bind to tumor necrosis factor receptor 1 (TNFR1) and tumor necrosis factor receptor 2 (TNFR2), initiating downstream signaling cascades. Binding of TNF-α to TNFR1 recruits adaptor proteins including TNF receptor–associated death domain (TRADD), receptor-interacting protein (RIP or RIP1), and TNF receptor–associated factor (TRAF), which activate multiple parallel pathways. These include the apoptotic cascade mediated through Fas-associated death domain (FADD) and caspase activation, and the inflammatory/survival pathways mediated by nuclear factor kappa-light-chain-enhancer of activated B cells (NF-κB). NF-κB activation occurs through phosphorylation of its inhibitor, inhibitor of κB (IκB), by the IκB kinase (IKK) complex. Simultaneously, oxidative stress and TNF signaling activate mitogen-activated protein kinase (MAPK) pathways, including c-Jun N-terminal kinase (JNK), p38 MAPK, and the mitogen-activated protein kinase/extracellular signal-regulated kinase kinase (MEK)–extracellular signal-regulated kinase (ERK) axis. These kinases phosphorylate transcription factors such as activator protein-1 (AP-1), promoting the expression of genes involved in inflammation, stress responses, and neuronal apoptosis. Oxidative stress also initiates mitochondrial injury by activating B-cell lymphoma 2–associated X protein (Bax), leading to mitochondrial outer membrane permeabilization and release of cytochrome-c (Cyt-c). The released Cyt-c forms the apoptosome, activating caspase-9 and caspase-3, which execute apoptosis. Collectively, these interconnected pathways illustrate how ROS, cytokine signaling, and mitochondrial dysfunction converge to promote inflammation, apoptosis, and neurodegeneration. ASK1: apoptosis signal–regulating kinase 1; iNOS: inducible nitric oxide synthase. Reprinted from Ref. [44] with permission
